CDP-4-dehydro-6-deoxy-alpha-D-gulose (cpd46364) in ModelSEED biochemistry

formula C15H21N3O15P2, charge -2, mass 545.289; SMILES C[C@H]1O[C@H](OP(=O)([O-])OP(=O)([O-])OC[C@H]2O[C@@H](n3ccc(=N)[nH]c3=O)[C@H](O)[C@@H]2O)[C@H](O)[C@H](O)C1=O; InChIKey PUBYMNIINUUJLL-JLRFRXRNSA-L

MetaCyc CPD-23288

Formed in:
- NADP + CDP-6-deoxy-alpha-D-gulose <=> NADPH + H+ + CDP-4-dehydro-6-deoxy-alpha-D-gulose (rxn59607)
- CDP-4-dehydro-6-deoxy-D-glucose <=> CDP-4-dehydro-6-deoxy-alpha-D-gulose (rxn60371)